Complex: SCF E3 ubiquitin ligase complex, FBXO6 variant
Organism: Homo sapiens
Complex Portal accession: CPX-7905
Also called: SCF-FBXO6 complex; CRL1-FBXO6 complex; SCF-FBX6 complex
Assembly: Heterotetramer

E3 ubiquitin ligase which catalyzes the transfer of ubiquitin from an E2 enzyme to a substrate bound to a substrate receptor by promoting the formation of an isopeptide bond between the Ub carboxy-terminus and specific lysine side chains on the substrate. SCF-FBXO6 target proteins include unfolded N-glycoproteins thus initiating their endoplasmic reticulum‐related protein degradation. May play a role in inhibiting ER stress-induced apoptosis through ubiquitination of the ERO1A (Q96HE7) oxidoreductase.

Properties: The cullin protein (CUL1) acts as an assembly factor that provides a scaffold for assembly of a RING box-domain protein (RBX1), the adaptor protein (SKP1) and a substrate receptor. CUL1 consists of an N-terminal helical region that adopts a long stalk-like structure and binds the SKP1-F box protein, and a C-terminal globular domain that binds RBX1. CUL1 binds the SKP1-F box protein complex through the N-terminal portion of its first cullin repeat interacting with both SKP1 and the F-box motif

Gene Ontology: SCF ubiquitin ligase complex (GO:0019005); SCF-dependent proteasomal ubiquitin-dependent protein catabolic process (GO:0031146); ubiquitin binding (GO:0043130); ubiquitin protein ligase activity (GO:0061630)

Components:
- RBX1 (E3 ubiquitin-protein ligase RBX1, UniProt P62877), 1 copy
- SKP1 (S-phase kinase-associated protein 1, UniProt P63208), 1 copy
- CUL1 (Cullin-1, UniProt Q13616), 1 copy
- FBXO6 (F-box only protein 6, UniProt Q9NRD1), 1 copy

EC: 2.3.2.27
PDB structures: 1LDJ
Evidence: biological system reconstruction evidence based on inference from background scientific knowledge used in manual assertion (ECO:0005547)
References: PMID 15520277, PMID 27855403, PMID 34445249